Pathway figure: Molecular mechanisms of LGR4 in tumor bone metastasis
Paper: The role of LGR4 in bone metabolism and tumor bone metastasis. Jiawang Huang, et al. Front Endocrinol (Lausanne). 2025;16(NA). PMC12133554, F2
Candidate Homo sapiens genes, from OCR of the figure and alias matching: CTNNB1, DKK1, LRP5, RNASEK, LGR4

Caption: Molecular mechanisms of LGR4 in tumor bone metastasis. (Breast cancer) RSPO2 or RANKL binds to LGR4 on breast cancer cells, activates the Gαq/β-catenin signaling pathway, promotes the secretion of DKK1, which is transported through the bloodstream to the bone matrix, and then binds to LRP5 on osteoclast precursor cells (OPCs), promoting the secretion of the chemokine Rnasek, which promotes bone metastasis of breast cancer. (Multiple myeloma) R-spondins secreted by osteoblasts bind to LGR4 on multiple myeloma cells and activate the Wnt/β-catenin signaling pathway, which promotes the survival and proliferation of multiple myeloma and its bone metastasis. Whether this pathway can generate DKK1 remains to be investigated. Meanwhile, LGR4 can activate the NF-κB signaling pathway and promote the production of CXCR12, leading to osteolytic lesions
